Reaction catalysed:
- pyridoxamine 5'-phosphate + O2 + H2O = pyridoxal 5'-phosphate + H2O2 + NH4(+)
- pyridoxine 5'-phosphate + O2 = pyridoxal 5'-phosphate + H2O2
Rhea reactions: pyridoxine 5'-phosphate + O2 = pyridoxal 5'-phosphate + H2O2 (RHEA:15149); pyridoxamine 5'-phosphate + O2 + H2O = pyridoxal 5'-phosphate + H2O2 + NH4(+) (RHEA:15817)
Cofactors recorded on its proteins: FMN (359), K(+) (1)
Pathways recorded on its proteins:
- Cofactor metabolism; pyridoxal 5'-phosphate salvage; pyridoxal 5'-phosphate from pyridoxine 5'-phosphate (359)
- Cofactor metabolism; pyridoxal 5'-phosphate salvage; pyridoxal 5'-phosphate from pyridoxamine 5'-phosphate (358)

Swiss-Prot proteins (359 in 356 organisms):
- Acaryochloris marina (strain MBIC 11017): pdxH (B0C079)
- Acidiphilium cryptum (strain JF-5): pdxH (A5FWR6)
- Acidothermus cellulolyticus (strain ATCC 43068 / DSM 8971 / 11B): pdxH (A0LR32)
- Acidovorax sp. (strain JS42): pdxH (A1W7K9)
- Acinetobacter baumannii (strain AB0057): pdxH (B7ICC6)
- Acinetobacter baumannii (strain ACICU): pdxH (B2I1H7)
- Acinetobacter baumannii (strain ATCC 17978 / DSM 105126 / CIP 53.77 / LMG 1025 / NCDC KC755 / 5377): pdxH (A3M9W4)
- Acinetobacter baumannii (strain AYE): pdxH (B0V9C9)
- Acinetobacter baumannii (strain SDF): pdxH (B0VNC8)
- Acinetobacter baylyi (strain ATCC 33305 / BD413 / ADP1): pdxH (Q6F718)
- Actinobacillus pleuropneumoniae serotype 3 (strain JL03): pdxH (B0BU37)
- Actinobacillus pleuropneumoniae serotype 5b (strain L20): pdxH (A3N3U7)
- Actinobacillus pleuropneumoniae serotype 7 (strain AP76): pdxH (B3GZF5)
- Actinobacillus succinogenes (strain ATCC 55618 / DSM 22257 / CCUG 43843 / 130Z): pdxH (A6VKX9)
- Aeromonas hydrophila subsp. hydrophila (strain ATCC 7966 / DSM 30187 / BCRC 13018 / CCUG 14551 / JCM 1027 / KCTC 2358 / NCIMB 9240 / NCTC 8049): pdxH (A0KI46)
- Aeromonas salmonicida (strain A449): pdxH (A4SKR0)
- Agrobacterium fabrum (strain C58 / ATCC 33970) (Agrobacterium tumefaciens (strain C58)): pdxH (Q8UHC2)
- Albidiferax ferrireducens (strain ATCC BAA-621 / DSM 15236 / T118) (Rhodoferax ferrireducens): pdxH (Q21WR9)
- Alcanivorax borkumensis (strain ATCC 700651 / DSM 11573 / NCIMB 13689 / SK2): pdxH (Q0VSU8)
- Aliarcobacter butzleri (strain RM4018) (Arcobacter butzleri): pdxH (A8EV17)
- Aliivibrio fischeri (strain ATCC 700601 / ES114) (Vibrio fischeri): pdxH (Q5DYB5)
- Aliivibrio fischeri (strain MJ11) (Vibrio fischeri): pdxH (B5EVT2)
- Aliivibrio salmonicida (strain LFI1238) (Vibrio salmonicida (strain LFI1238)): pdxH (B6EQ13)
- Alkalilimnicola ehrlichii (strain ATCC BAA-1101 / DSM 17681 / MLHE-1): pdxH (Q0A757)
- Alteromonas mediterranea (strain DSM 17117 / CIP 110805 / LMG 28347 / Deep ecotype): pdxH (B4RVA4)
- Anaeromyxobacter dehalogenans (strain 2CP-C): pdxH (Q2IHV2)
- Anaplasma marginale (strain St. Maries): pdxH (Q5PBF2)
- Anaplasma phagocytophilum (strain HZ): pdxH (Q2GJ82)
- Arabidopsis thaliana (Mouse-ear cress): PPOX1 (Q9LTX3), PPOX2 (Q9ZPY1)
- Azorhizobium caulinodans (strain ATCC 43989 / DSM 5975 / JCM 20966 / LMG 6465 / NBRC 14845 / NCIMB 13405 / ORS 571): pdxH (A8HRJ3)
- Azotobacter vinelandii (strain DJ / ATCC BAA-1303): pdxH (C1DEH4)
- Bacteroides fragilis (strain ATCC 25285 / DSM 2151 / CCUG 4856 / JCM 11019 / LMG 10263 / NCTC 9343 / Onslow / VPI 2553 / EN-2): pdxH (Q5LFJ5)
- Bacteroides fragilis (strain YCH46): pdxH (Q64WC2)
- Bacteroides thetaiotaomicron (strain ATCC 29148 / DSM 2079 / JCM 5827 / CCUG 10774 / NCTC 10582 / VPI-5482 / E50): pdxH (Q8A7E7)
- Bartonella bacilliformis (strain ATCC 35685 / KC583 / Herrer 020/F12,63): pdxH (A1URW0)
- Bartonella henselae (strain ATCC 49882 / DSM 28221 / CCUG 30454 / Houston 1) (Rochalimaea henselae): pdxH (Q6G4D7)
- Bartonella quintana (strain Toulouse) (Rochalimaea quintana): pdxH (Q6G0E0)
- Baumannia cicadellinicola subsp. Homalodisca coagulata: pdxH (Q1LU04)
- Bdellovibrio bacteriovorus (strain ATCC 15356 / DSM 50701 / NCIMB 9529 / HD100): pdxH (Q6MK45)
- Blochmanniella floridana: pdxH (Q7VR53)
- Blochmanniella pennsylvanica (strain BPEN): pdxH (Q492T8)
- Bombyx mori (Silk moth): PNPO (Q1PCB0)
- Bordetella avium (strain 197N): pdxH (Q2KVR0)
- Bordetella bronchiseptica (strain ATCC BAA-588 / NCTC 13252 / RB50) (Alcaligenes bronchisepticus): pdxH (Q7WG77)
- Bordetella parapertussis (strain 12822 / ATCC BAA-587 / NCTC 13253): pdxH (Q7W4Q1)
- Bordetella pertussis (strain Tohama I / ATCC BAA-589 / NCTC 13251): pdxH (Q7VU72)
- Bordetella petrii (strain ATCC BAA-461 / DSM 12804 / CCUG 43448 / CIP 107267 / Se-1111R): pdxH (A9I847)
- Bos taurus (Bovine): PNPO (Q5E9K3)
- Bradyrhizobium diazoefficiens (strain JCM 10833 / BCRC 13528 / IAM 13628 / NBRC 14792 / USDA 110): pdxH (Q89RY8)
- Bradyrhizobium sp. (strain BTAi1 / ATCC BAA-1182): pdxH (A5EEN4)
- Bradyrhizobium sp. (strain ORS 278): pdxH (A4YQ21)
- Brucella abortus (strain 2308): pdxH (Q2YMD1)
- Brucella abortus (strain S19): pdxH (B2S9Q7)
- Brucella abortus biovar 1 (strain 9-941): pdxH (Q57EU9)
- Brucella anthropi (strain ATCC 49188 / DSM 6882 / CCUG 24695 / JCM 21032 / LMG 3331 / NBRC 15819 / NCTC 12168 / Alc 37) (Ochrobactrum anthropi): pdxH (A6WWA8)
- Brucella canis (strain ATCC 23365 / NCTC 10854 / RM-666): pdxH (A9M8J1)
- Brucella melitensis biotype 1 (strain ATCC 23456 / CCUG 17765 / NCTC 10094 / 16M): pdxH (Q8YFK3)
- Brucella melitensis biotype 2 (strain ATCC 23457): pdxH (C0RHC3)
- Brucella ovis (strain ATCC 25840 / 63/290 / NCTC 10512): pdxH (A5VNZ1)
- Brucella suis (strain ATCC 23445 / NCTC 10510): pdxH (B0CKA2)
- Brucella suis biovar 1 (strain 1330): pdxH (Q8G2A9)
- Burkholderia ambifaria (strain ATCC BAA-244 / DSM 16087 / CCUG 44356 / LMG 19182 / AMMD) (Burkholderia cepacia (strain AMMD)): pdxH (Q0BCF1)
- Burkholderia ambifaria (strain MC40-6): pdxH (B1YVG1)
- Burkholderia cenocepacia (strain ATCC BAA-245 / DSM 16553 / LMG 16656 / NCTC 13227 / J2315 / CF5610) (Burkholderia cepacia (strain J2315)): pdxH (B4E9I1)
- Burkholderia cenocepacia (strain HI2424): pdxH (A0K9Z1)
- Burkholderia lata (strain ATCC 17760 / DSM 23089 / LMG 22485 / NCIMB 9086 / R18194 / 383): pdxH (Q39DH2)
- Burkholderia mallei (strain ATCC 23344): pdxH (Q62M91)
- Burkholderia mallei (strain NCTC 10229): pdxH (A2S933)
- Burkholderia mallei (strain NCTC 10247): pdxH (A3MHF0)
- Burkholderia mallei (strain SAVP1): pdxH (A1V1A2)
- Burkholderia multivorans (strain ATCC 17616 / 249): pdxH (A9AGI1)
- Burkholderia orbicola (strain AU 1054): pdxH (Q1BU45)
- Burkholderia orbicola (strain MC0-3): pdxH (B1JXH8)
- Burkholderia pseudomallei (strain 1106a): pdxH (A3NS64)
- Burkholderia pseudomallei (strain 1710b): pdxH (Q3JVD0)
- Burkholderia pseudomallei (strain 668): pdxH (A3N6I1)
- Burkholderia pseudomallei (strain K96243): pdxH (Q63WN7)
- Burkholderia thailandensis (strain ATCC 700388 / DSM 13276 / CCUG 48851 / CIP 106301 / E264): pdxH (Q2T0M6)
- Burkholderia vietnamiensis (strain G4 / LMG 22486) (Burkholderia cepacia (strain R1808)): pdxH (A4JHA1)
- Caenorhabditis elegans: F57B9.1 (Q20939)
- Caulobacter vibrioides (strain ATCC 19089 / CIP 103742 / CB 15) (Caulobacter crescentus): pdxH (Q9A9Q6)
- Caulobacter vibrioides (strain NA1000 / CB15N) (Caulobacter crescentus): pdxH (B8H292)
- Cereibacter sphaeroides (strain ATCC 17023 / DSM 158 / JCM 6121 / CCUG 31486 / LMG 2827 / NBRC 12203 / NCIMB 8253 / ATH 2.4.1.) (Rhodobacter sphaeroides): pdxH (Q3J3Y3)
- Cereibacter sphaeroides (strain ATCC 17029 / ATH 2.4.9) (Rhodobacter sphaeroides): pdxH (A3PIG5)
- Chelativorans sp. (strain BNC1): pdxH (Q11KF1)
- Christiangramia forsetii (strain DSM 17595 / CGMCC 1.15422 / KT0803) (Gramella forsetii): pdxH (A0M2G0)
- Chromobacterium violaceum (strain ATCC 12472 / DSM 30191 / JCM 1249 / CCUG 213 / NBRC 12614 / NCIMB 9131 / NCTC 9757 / MK): pdxH (Q7P203)
- Chromohalobacter israelensis (strain ATCC BAA-138 / DSM 3043 / CIP 106854 / NCIMB 13768 / 1H11) (Chromohalobacter salexigens): pdxH (Q1QWA6)
- Citrobacter koseri (strain ATCC BAA-895 / CDC 4225-83 / SGSC4696): pdxH (A8AH19)
- Colwellia psychrerythraea (strain 34H / ATCC BAA-681) (Vibrio psychroerythus): pdxH (Q487G8)
- Coxiella burnetii (strain RSA 493 / Nine Mile phase I): pdxH (Q83D18)
- Crocosphaera subtropica (strain ATCC 51142 / BH68) (Cyanothece sp. (strain ATCC 51142)): pdxH (B1WR90)
- Cronobacter sakazakii (strain ATCC BAA-894) (Enterobacter sakazakii): pdxH (A7MMK2)
- Cupriavidus metallidurans (strain ATCC 43123 / DSM 2839 / NBRC 102507 / CH34) (Ralstonia metallidurans): pdxH (Q1LK07)
- Cupriavidus necator (strain ATCC 17699 / DSM 428 / KCTC 22496 / NCIMB 10442 / H16 / Stanier 337) (Ralstonia eutropha): pdxH (Q0K7Z0)
- Cupriavidus pinatubonensis (strain JMP 134 / LMG 1197) (Cupriavidus necator (strain JMP 134)): pdxH (Q474I9)
- Cupriavidus taiwanensis (strain DSM 17343 / BCRC 17206 / CCUG 44338 / CIP 107171 / LMG 19424 / R1) (Ralstonia taiwanensis (strain LMG 19424)): pdxH (B3R5Q8)
- Cyanothece sp. (strain PCC 7425 / ATCC 29141): pdxH (B8HMK7)
- Cytophaga hutchinsonii (strain ATCC 33406 / DSM 1761 / CIP 103989 / NBRC 15051 / NCIMB 9469 / D465): pdxH (Q11U72)
- Deinococcus deserti (strain DSM 17065 / CIP 109153 / LMG 22923 / VCD115): pdxH (C1D0Z0)
- Deinococcus geothermalis (strain DSM 11300 / CIP 105573 / AG-3a): pdxH (Q1J188)
- Deinococcus radiodurans (strain ATCC 13939 / DSM 20539 / JCM 16871 / CCUG 27074 / LMG 4051 / NBRC 15346 / NCIMB 9279 / VKM B-1422 / R1): pdxH (Q9RX20)
- Dichelobacter nodosus (strain VCS1703A): pdxH (A5EXX0)
- Dictyostelium discoideum (Social amoeba): pnpo (Q54YS6)
- Ectopseudomonas mendocina (strain ymp) (Pseudomonas mendocina): pdxH (A4XS85)
- Edwardsiella ictaluri (strain 93-146): pdxH (C5BE32)
- Ehrlichia canis (strain Jake): pdxH (Q3YSS1)
- Ehrlichia chaffeensis (strain ATCC CRL-10679 / Arkansas): pdxH (Q2GFR2)
- Ehrlichia ruminantium (strain Gardel): pdxH (Q5FH81)
- Ehrlichia ruminantium (strain Welgevonden): pdxH (Q5HBZ2)
- Enterobacter sp. (strain 638): pdxH (A4W9V9)
- Erwinia tasmaniensis (strain DSM 17950 / CFBP 7177 / CIP 109463 / NCPPB 4357 / Et1/99): pdxH (B2VEN4)
- Erythrobacter litoralis (strain HTCC2594): pdxH (Q2N6B2)
- Escherichia coli (strain 55989 / EAEC): pdxH (B7L5J1)
- Escherichia coli (strain ATCC 8739 / DSM 1576 / NBRC 3972 / NCIMB 8545 / WDCM 00012 / Crooks): pdxH (B1IQB6)
- Escherichia coli (strain K12 / DH10B): pdxH (B1XFV0)
- Escherichia coli (strain K12 / MC4100 / BW2952): pdxH (C4ZYA1)
- Escherichia coli (strain K12): pdxH (P0AFI7)
- Escherichia coli (strain SE11): pdxH (B6IB77)
- Escherichia coli (strain SMS-3-5 / SECEC): pdxH (B1LEP8)
- Escherichia coli (strain UTI89 / UPEC): pdxH (Q1RBF7)
- Escherichia coli O127:H6 (strain E2348/69 / EPEC): pdxH (B7URX9)
- Escherichia coli O139:H28 (strain E24377A / ETEC): pdxH (A7ZMA0)
- Escherichia coli O157:H7: pdxH (Q8X647)
- Escherichia coli O157:H7 (strain EC4115 / EHEC): pdxH (B5Z472)
- Escherichia coli O17:K52:H18 (strain UMN026 / ExPEC): pdxH (B7NB92)
- Escherichia coli O1:K1 / APEC: pdxH (A1ABI3)
- Escherichia coli O45:K1 (strain S88 / ExPEC): pdxH (B7M9Z2)
- Escherichia coli O6:H1 (strain CFT073 / ATCC 700928 / UPEC): pdxH (Q8FH87)
- Escherichia coli O6:K15:H31 (strain 536 / UPEC): pdxH (Q0THJ0)
- Escherichia coli O7:K1 (strain IAI39 / ExPEC): pdxH (B7NTZ4)
- Escherichia coli O8 (strain IAI1): pdxH (B7M0J5)
- Escherichia coli O81 (strain ED1a): pdxH (B7MVB6)
- Escherichia coli O9:H4 (strain HS): pdxH (A8A0I1)
- Escherichia fergusonii (strain ATCC 35469 / DSM 13698 / CCUG 18766 / IAM 14443 / JCM 21226 / LMG 7866 / NBRC 102419 / NCTC 12128 / CDC 0568-73): pdxH (B7LQN2)
- Flavobacterium johnsoniae (strain ATCC 17061 / DSM 2064 / JCM 8514 / BCRC 14874 / CCUG 350202 / NBRC 14942 / NCIMB 11054 / UW101) (Cytophaga johnsonae): pdxH (A5FB76)
- Flavobacterium psychrophilum (strain ATCC 49511 / DSM 21280 / CIP 103535 / JIP02/86): pdxH (A6H098)
- Frankia alni (strain DSM 45986 / CECT 9034 / ACN14a): pdxH (Q0RUF3)
- Frankia casuarinae (strain DSM 45818 / CECT 9043 / HFP020203 / CcI3): pdxH (Q2JGW9)
- Gillisella ampelina (strain ATCC BAA-846 / DSM 112012 / S4) (Agrobacterium vitis): pdxH (B9JSN3)
- Gloeothece citriformis (strain PCC 7424) (Cyanothece sp. (strain PCC 7424)): pdxH (B7K9I2)
- Gluconobacter oxydans (strain 621H) (Gluconobacter suboxydans): pdxH (Q5FPH2)
- Granulibacter bethesdensis (strain ATCC BAA-1260 / CGDNIH1): pdxH (Q0BVM8)
- Haemophilus ducreyi (strain 35000HP / ATCC 700724): pdxH (Q7VP83)
- Haemophilus influenzae (strain 86-028NP): pdxH (Q4QM38)
- Haemophilus influenzae (strain ATCC 51907 / DSM 11121 / KW20 / Rd): pdxH (P44909)
- Hahella chejuensis (strain KCTC 2396): pdxH (Q2SDP4)
- Halorhodospira halophila (strain DSM 244 / SL1) (Ectothiorhodospira halophila (strain DSM 244 / SL1)): pdxH (A1WXY4)
- Herminiimonas arsenicoxydans: pdxH (A4G883)
- Homo sapiens (Human): PNPO (Q9NVS9)
- Hydrogenovibrio crunogenus (strain DSM 25203 / XCL-2) (Thiomicrospira crunogena): pdxH1 (Q31IR4), pdxH2 (Q31E41)
- Hyphomonas neptunium (strain ATCC 15444): pdxH (Q0C3Z2)
- Idiomarina loihiensis (strain ATCC BAA-735 / DSM 15497 / L2-TR): pdxH (Q5QTW7)
- Jannaschia sp. (strain CCS1): pdxH (Q28PH0)
- Janthinobacterium sp. (strain Marseille) (Minibacterium massiliensis): pdxH (A6T1X9)
- Kineococcus radiotolerans (strain ATCC BAA-149 / DSM 14245 / SRS30216): pdxH (A6WE21)
- Klebsiella pneumoniae subsp. pneumoniae (strain ATCC 700721 / MGH 78578): pdxH (A6T9Y6)
- Legionella pneumophila (strain Corby): pdxH (A5IH19)
- Legionella pneumophila (strain Lens): pdxH (Q5WZ02)
- Legionella pneumophila (strain Paris): pdxH (Q5X7K4)
- Legionella pneumophila subsp. pneumophila (strain Philadelphia 1 / ATCC 33152 / DSM 7513): pdxH (Q5ZY37)
- Leptospira biflexa serovar Patoc (strain Patoc 1 / ATCC 23582 / Paris): pdxH (B0SPV0)
- Leptospira biflexa serovar Patoc (strain Patoc 1 / Ames): pdxH (B0SGE9)
- Leptospira borgpetersenii serovar Hardjo-bovis (strain JB197): pdxH (Q04R37)
- Leptospira borgpetersenii serovar Hardjo-bovis (strain L550): pdxH (Q04ZE7)
- Leptospira interrogans serogroup Icterohaemorrhagiae serovar Lai (strain 56601): pdxH (Q8F6Y3)
- Leptospira interrogans serogroup Icterohaemorrhagiae serovar copenhageni (strain Fiocruz L1-130): pdxH (Q72PF1)
- Leptothrix cholodnii (strain ATCC 51168 / LMG 8142 / SP-6) (Leptothrix discophora (strain SP-6)): pdxH (B1XYE2)
- Mannheimia succiniciproducens (strain KCTC 0769BP / MBEL55E): pdxH (Q65QT9)
- Maricaulis maris (strain MCS10) (Caulobacter maris): pdxH (Q0ARD7)
- Marinobacter nauticus (strain ATCC 700491 / DSM 11845 / VT8) (Marinobacter aquaeolei): pdxH (A1TWZ3)
- Mesorhizobium japonicum (strain LMG 29417 / CECT 9101 / MAFF 303099) (Mesorhizobium loti (strain MAFF 303099)): pdxH (Q986A0)
- Methylibium petroleiphilum (strain ATCC BAA-1232 / LMG 22953 / PM1): pdxH (A2SJZ5)
- Microcystis aeruginosa (strain NIES-843 / IAM M-2473): pdxH (B0JI39)
- Mus musculus (Mouse): Pnpo (Q91XF0)
- Mycobacterium avium (strain 104): pdxH (A0QBI8)
- Mycobacterium bovis (strain ATCC BAA-935 / AF2122/97): pdxH (P65683)
- Mycobacterium bovis (strain BCG / Pasteur 1173P2): pdxH (A1KLV7)
- Mycobacterium bovis (strain BCG / Tokyo 172 / ATCC 35737 / TMC 1019): pdxH (C1AF78)
- Mycobacterium leprae (strain TN): pdxH (O33065)
- Mycobacterium sp. (strain JLS): pdxH (A3Q628)
- Mycobacterium sp. (strain KMS): pdxH (A1ULM8)
- Mycobacterium sp. (strain MCS): pdxH (Q1B3H2)
- Mycobacterium tuberculosis (strain ATCC 25177 / H37Ra): pdxH (A5U5V8)
- Mycobacterium tuberculosis (strain ATCC 25618 / H37Rv): pdxH (P9WIJ1)
- Mycobacterium tuberculosis (strain CDC 1551 / Oshkosh): pdxH (P9WIJ0)
- Mycolicibacterium gilvum (strain PYR-GCK) (Mycobacterium gilvum (strain PYR-GCK)): pdxH (A4T792)
- Mycolicibacterium paratuberculosis (strain ATCC BAA-968 / K-10) (Mycobacterium paratuberculosis): pdxH (Q742K7)
- Mycolicibacterium smegmatis (strain ATCC 700084 / mc(2)155) (Mycobacterium smegmatis): pdxH (A0R420)
- Mycolicibacterium vanbaalenii (strain DSM 7251 / JCM 13017 / BCRC 16820 / KCTC 9966 / NRRL B-24157 / PYR-1) (Mycobacterium vanbaalenii): pdxH (A1TF46)
- Myxococcus xanthus: pdxH (P21159)
- Myxococcus xanthus (strain DK1622): pdxH (Q1DCS1)
- Neisseria gonorrhoeae (strain ATCC 700825 / FA 1090): pdxH (Q5F8V2)
- Neisseria gonorrhoeae (strain NCCP11945): pdxH (B4RM90)
- Neisseria meningitidis serogroup A / serotype 4A (strain DSM 15465 / Z2491): pdxH (Q9JTZ1)
- Neisseria meningitidis serogroup B (strain ATCC BAA-335 / MC58): pdxH (Q9JYZ5)
- Neisseria meningitidis serogroup C (strain 053442): pdxH (A9M007)
- Neisseria meningitidis serogroup C / serotype 2a (strain ATCC 700532 / DSM 15464 / FAM18): pdxH (A1KUI2)
- Nitrobacter hamburgensis (strain DSM 10229 / NCIMB 13809 / X14): pdxH (Q1QQ51)
- Nitrobacter winogradskyi (strain ATCC 25391 / DSM 10237 / CIP 104748 / NCIMB 11846 / Nb-255): pdxH (Q3SV02)
- Nocardia farcinica (strain IFM 10152): pdxH (Q5Z236)
- Nocardioides sp. (strain ATCC BAA-499 / JS614): pdxH (A1SEM4)
- Nostoc punctiforme (strain ATCC 29133 / PCC 73102): pdxH (B2IX27)
- Nostoc sp. (strain PCC 7120 / SAG 25.82 / UTEX 2576): pdxH (Q8YXG5)
- Novosphingobium aromaticivorans (strain ATCC 700278 / DSM 12444 / CCUG 56034 / CIP 105152 / NBRC 16084 / F199): pdxH (Q2GCC6)
- Paraburkholderia phymatum (strain DSM 17167 / CIP 108236 / LMG 21445 / STM815) (Burkholderia phymatum): pdxH (B2JDT0)
- Paraburkholderia phytofirmans (strain DSM 17436 / LMG 22146 / PsJN) (Burkholderia phytofirmans): pdxH (B2SY78)
- Paraburkholderia xenovorans (strain LB400): pdxH (Q13UP6)
- Paracidovorax citrulli (strain AAC00-1) (Acidovorax citrulli): pdxH (A1TQY3)
- Paracoccus denitrificans (strain Pd 1222): pdxH (A1B0C6)
- Paramagnetospirillum magneticum (strain ATCC 700264 / AMB-1) (Magnetospirillum magneticum): pdxH (Q2W8Y5)
- Parvibaculum lavamentivorans (strain DS-1 / DSM 13023 / NCIMB 13966): pdxH (A7HR80)
- Pectobacterium atrosepticum (strain SCRI 1043 / ATCC BAA-672) (Erwinia carotovora subsp. atroseptica): pdxH (Q6D5V3)
- Pelagibacter ubique (strain HTCC1062): pdxH (Q4FN05)
- Photobacterium profundum (strain SS9): pdxH (Q6LFS0)
- Photorhabdus laumondii subsp. laumondii (strain DSM 15139 / CIP 105565 / TT01) (Photorhabdus luminescens subsp. laumondii): pdxH (Q7N3W5)
- Polaromonas naphthalenivorans (strain CJ2): pdxH (A1VRL0)
- Polaromonas sp. (strain JS666 / ATCC BAA-500): pdxH (Q126S5)
- Polynucleobacter asymbioticus (strain DSM 18221 / CIP 109841 / QLW-P1DMWA-1) (Polynucleobacter necessarius subsp. asymbioticus): pdxH (A4SWL7)
- Porphyromonas gingivalis (strain ATCC 33277 / DSM 20709 / CIP 103683 / JCM 12257 / NCTC 11834 / 2561): pdxH (B2RHS7)
- Porphyromonas gingivalis (strain ATCC BAA-308 / W83): pdxH (Q7MU50)
- Prochlorococcus marinus (strain MIT 9303): pdxH (A2CDU4)
- Prochlorococcus marinus (strain MIT 9313): pdxH (Q7V3Y6)
- Proteus mirabilis (strain HI4320): pdxH (B4EWL7)
- Pseudoalteromonas atlantica (strain T6c / ATCC BAA-1087): pdxH (Q15R35)
- Pseudoalteromonas translucida (strain TAC 125): pdxH (Q3IDP4)
- Pseudomonas aeruginosa (strain ATCC 15692 / DSM 22644 / CIP 104116 / JCM 14847 / LMG 12228 / 1C / PRS 101 / PAO1): pdxH (Q9I4S5)
- Pseudomonas aeruginosa (strain LESB58): pdxH (B7UXE2)
- Pseudomonas aeruginosa (strain UCBPP-PA14): pdxH (Q02IL5)
- Pseudomonas entomophila (strain DSM 28517 / CCUG 61470 / CECT 7985 / L48): pdxH (Q1IDT9)
- Pseudomonas fluorescens (strain ATCC BAA-477 / NRRL B-23932 / Pf-5): pdxH (Q4KH71)
- Pseudomonas fluorescens (strain Pf0-1): pdxH (Q3KGY4)
- Pseudomonas fluorescens (strain SBW25): pdxH (C3K863)
- Pseudomonas paraeruginosa (strain DSM 24068 / PA7) (Pseudomonas aeruginosa (strain PA7)): pdxH (A6V9E9)
- Pseudomonas putida (strain ATCC 47054 / DSM 6125 / CFBP 8728 / NCIMB 11950 / KT2440): pdxH (Q88NS5)
- Pseudomonas putida (strain ATCC 700007 / DSM 6899 / JCM 31910 / BCRC 17059 / LMG 24140 / F1): pdxH (A5VZL6)
- Pseudomonas putida (strain GB-1): pdxH (B0KUA9)
- Pseudomonas putida (strain W619): pdxH (B1J1C4)
- Pseudomonas savastanoi pv. phaseolicola (strain 1448A / Race 6) (Pseudomonas syringae pv. phaseolicola (strain 1448A / Race 6)): pdxH (Q48LQ7)
- Pseudomonas syringae pv. syringae (strain B728a): pdxH (Q4ZPN9)
- Pseudomonas syringae pv. tomato (strain ATCC BAA-871 / DC3000): pdxH (Q87XR0)
- Psychrobacter arcticus (strain DSM 17307 / VKM B-2377 / 273-4): pdxH (Q4FS02)
- Psychrobacter cryohalolentis (strain ATCC BAA-1226 / DSM 17306 / VKM B-2378 / K5): pdxH (Q1QC15)
- Psychrobacter sp. (strain PRwf-1): pdxH (A5WEW5)
- Psychromonas ingrahamii (strain DSM 17664 / CCUG 51855 / 37): pdxH (A1SUY2)
- Ralstonia nicotianae (strain ATCC BAA-1114 / GMI1000) (Ralstonia solanacearum): pdxH1 (Q8Y1C3), pdxH2 (Q8XS03)
- Ralstonia pickettii (strain 12J): pdxH (B2U826)
- Rattus norvegicus (Rat): Pnpo (O88794)
- Rhizobium etli (strain ATCC 51251 / DSM 11541 / JCM 21823 / NBRC 15573 / CFN 42): pdxH (Q2KBN4)
- Rhizobium etli (strain CIAT 652): pdxH (B3PSA1)
- Rhizobium johnstonii (strain DSM 114642 / LMG 32736 / 3841) (Rhizobium leguminosarum bv. viciae): pdxH (Q1MKJ4)
- Rhizobium leguminosarum bv. trifolii (strain WSM2304): pdxH (B5ZSU2)
- Rhizobium meliloti (strain 1021) (Ensifer meliloti) (Sinorhizobium meliloti): pdxH (Q92RH8)
- Rhizobium rhizogenes (strain K84 / ATCC BAA-868) (Agrobacterium radiobacter): pdxH (B9JAN3)
- Rhizorhabdus wittichii (strain DSM 6014 / CCUG 31198 / JCM 15750 / NBRC 105917 / EY 4224 / RW1) (Sphingomonas wittichii): pdxH (A5VFM5)
- Rhodococcus jostii (strain RHA1): pdxH (Q0S6R1)
- Rhodopirellula baltica (strain DSM 10527 / NCIMB 13988 / SH1): pdxH (Q7UKQ9)
- Rhodopseudomonas palustris (strain ATCC BAA-98 / CGA009): pdxH (Q6NAI9)
- Rhodopseudomonas palustris (strain BisA53): pdxH (Q07HS0)
- Rhodopseudomonas palustris (strain BisB18): pdxH (Q21A86)
- Rhodopseudomonas palustris (strain BisB5): pdxH (Q13BJ4)
- Rhodopseudomonas palustris (strain HaA2): pdxH (Q2J0U5)
- Rhodopseudomonas palustris (strain TIE-1): pdxH (B3QIK5)
- Rhodospirillum rubrum (strain ATCC 11170 / ATH 1.1.1 / DSM 467 / LMG 4362 / NCIMB 8255 / S1): pdxH (Q2RR21)
- Rippkaea orientalis (strain PCC 8801 / RF-1) (Cyanothece sp. (strain PCC 8801)): pdxH (B7JZR4)
- Roseobacter denitrificans (strain ATCC 33942 / OCh 114) (Erythrobacter sp. (strain OCh 114)) (Roseobacter denitrificans): pdxH (Q163Z1)
- Rubrobacter xylanophilus (strain DSM 9941 / JCM 11954 / NBRC 16129 / PRD-1): pdxH (Q1ATH8)
- Ruegeria pomeroyi (strain ATCC 700808 / DSM 15171 / DSS-3) (Silicibacter pomeroyi): pdxH (Q5LRI7)
- Ruegeria sp. (strain TM1040) (Silicibacter sp.): pdxH (Q1GHI5)
- Ruthia magnifica subsp. Calyptogena magnifica: pdxH (A1AW86)
- Saccharomyces cerevisiae (strain ATCC 204508 / S288c) (Baker's yeast): PDX3 (P38075)
- Saccharophagus degradans (strain 2-40 / ATCC 43961 / DSM 17024): pdxH (Q21IG1)
- Saccharopolyspora erythraea (strain ATCC 11635 / DSM 40517 / JCM 4748 / NBRC 13426 / NCIMB 8594 / NRRL 2338): pdxH (A4F7G2)
- Salinibacter ruber (strain DSM 13855 / M31): pdxH (Q2S544)
- Salinispora arenicola (strain CNS-205): pdxH (A8M0C0)
- Salmonella agona (strain SL483): pdxH (B5F6J9)
- Salmonella choleraesuis (strain SC-B67): pdxH (Q57PI9)
- Salmonella dublin (strain CT_02021853): pdxH (B5FIF5)
- Salmonella enteritidis PT4 (strain P125109): pdxH (B5QV11)
- Salmonella gallinarum (strain 287/91 / NCTC 13346): pdxH (B5RAL1)
- Salmonella heidelberg (strain SL476): pdxH (B4THC5)
- Salmonella newport (strain SL254): pdxH (B4T585)
- Salmonella paratyphi A (strain AKU_12601): pdxH (B5BKC1)
- Salmonella paratyphi A (strain ATCC 9150 / SARB42): pdxH (Q5PIK6)
- Salmonella paratyphi B (strain ATCC BAA-1250 / SPB7): pdxH (A9N035)
- Salmonella paratyphi C (strain RKS4594): pdxH (C0Q5T4)
- Salmonella schwarzengrund (strain CVM19633): pdxH (B4TV07)
- Salmonella typhi: pdxH (Q8Z6Q2)
- Salmonella typhimurium (strain LT2 / SGSC1412 / ATCC 700720): pdxH (Q8ZPM9)
- Schizosaccharomyces pombe (strain 972 / ATCC 24843) (Fission yeast): SPAC1093.02 (Q9UTQ1)
- Serratia proteamaculans (strain 568): pdxH (A8GDX9)
- Shewanella amazonensis (strain ATCC BAA-1098 / SB2B): pdxH (A1S710)
- Shewanella baltica (strain OS155 / ATCC BAA-1091): pdxH (A3D3G4)
- Shewanella baltica (strain OS185): pdxH (A6WM67)
- Shewanella baltica (strain OS195): pdxH (A9KY72)
- Shewanella baltica (strain OS223): pdxH (B8EAI0)
- Shewanella denitrificans (strain OS217 / ATCC BAA-1090 / DSM 15013): pdxH (Q12LW9)
- Shewanella frigidimarina (strain NCIMB 400): pdxH (Q083L3)
- Shewanella halifaxensis (strain HAW-EB4): pdxH (B0TQX6)
- Shewanella loihica (strain ATCC BAA-1088 / PV-4): pdxH (A3QDE1)
- Shewanella oneidensis (strain ATCC 700550 / JCM 31522 / CIP 106686 / LMG 19005 / NCIMB 14063 / MR-1): pdxH (Q8ED71)
- Shewanella pealeana (strain ATCC 700345 / ANG-SQ1): pdxH (A8H5G0)
- Shewanella putrefaciens (strain CN-32 / ATCC BAA-453): pdxH (A4Y5Z1)
- Shewanella sediminis (strain HAW-EB3): pdxH (A8FWJ0)
- Shewanella sp. (strain ANA-3): pdxH (A0KVP0)
- Shewanella sp. (strain MR-4): pdxH (Q0HJY0)
- Shewanella sp. (strain MR-7): pdxH (Q0HW76)
- Shewanella sp. (strain W3-18-1): pdxH (A1RKK6)
- Shewanella woodyi (strain ATCC 51908 / MS32): pdxH (B1KRD7)
- Shigella boydii serotype 18 (strain CDC 3083-94 / BS512): pdxH (B2U2D8)
- Shigella boydii serotype 4 (strain Sb227): pdxH (Q320Z5)
- Shigella dysenteriae serotype 1 (strain Sd197): pdxH (Q32FD5)
- Shigella flexneri: pdxH (P0AFI8)
- Shigella flexneri serotype 5b (strain 8401): pdxH (Q0T4D9)
- Shigella sonnei (strain Ss046): pdxH (Q3Z1Z4)
- Sinorhizobium fredii (strain NBRC 101917 / NGR234): pdxH (C3MHI2)
- Sinorhizobium medicae (strain WSM419) (Ensifer medicae): pdxH (A6U6T5)
- Sodalis glossinidius (strain morsitans): pdxH (Q2NT03)
- Sphingopyxis alaskensis (strain DSM 13593 / LMG 18877 / RB2256) (Sphingomonas alaskensis): pdxH (Q1GVE7)
- Streptomyces avermitilis (strain ATCC 31267 / DSM 46492 / JCM 5070 / NBRC 14893 / NCIMB 12804 / NRRL 8165 / MA-4680): pdxH (Q82GN9)
- Streptomyces coelicolor (strain ATCC BAA-471 / A3(2) / M145): pdxH (Q9K3V7)
- Stutzerimonas stutzeri (strain A1501) (Pseudomonas stutzeri): pdxH (A4VJR0)
- Synechocystis sp. (strain ATCC 27184 / PCC 6803 / Kazusa): pdxH (P74211)
- Teredinibacter turnerae (strain ATCC 39867 / T7901): pdxH (C5BN92)
- Thermobifida fusca (strain YX): pdxH (Q47TD1)
- Thermosynechococcus vestitus (strain NIES-2133 / IAM M-273 / BP-1): pdxH (Q8DLZ5)
- Trichormus variabilis (strain ATCC 29413 / PCC 7937) (Anabaena variabilis): pdxH (Q3MFQ5)
- Verminephrobacter eiseniae (strain EF01-2): pdxH (A1WL02)
- Vesicomyosocius okutanii subsp. Calyptogena okutanii (strain HA): pdxH (A5CX08)
- Vibrio atlanticus (strain LGP32) (Vibrio splendidus (strain Mel32)): pdxH (B7VPY4)
- Vibrio campbellii (strain ATCC BAA-1116): pdxH (A7N7P0)
- Vibrio cholerae serotype O1 (strain ATCC 39315 / El Tor Inaba N16961): pdxH (Q9KKM4)
- Vibrio cholerae serotype O1 (strain ATCC 39541 / Classical Ogawa 395 / O395): pdxH (A5F176)
- Vibrio cholerae serotype O1 (strain M66-2): pdxH (C3LWZ1)
- Vibrio parahaemolyticus serotype O3:K6 (strain RIMD 2210633): pdxH (Q87FE9)
- Vibrio vulnificus (strain CMCP6): pdxH (Q8D510)
- Vibrio vulnificus (strain YJ016): pdxH (Q7MBT9)
- Wigglesworthia glossinidia brevipalpis: pdxH (Q8D2L7)
- Wolbachia pipientis wMel: pdxH (Q73G09)
- Xanthobacter versatilis: pdxH (A7II77)
- Xanthomonas campestris pv. campestris (strain 8004): pdxH (Q4UX84)
- Xanthomonas campestris pv. campestris (strain ATCC 33913 / DSM 3586 / NCPPB 528 / LMG 568 / P 25): pdxH (Q8P6X5)
- Xanthomonas citri pv. citri (strain 306): pdxH (Q8PI89)
- Xanthomonas euvesicatoria pv. vesicatoria (strain 85-10) (Xanthomonas campestris pv. vesicatoria): pdxH (Q3BQS3)
- Xanthomonas oryzae pv. oryzae (strain KACC10331 / KXO85): pdxH (Q5H3H2)
- Xanthomonas oryzae pv. oryzae (strain MAFF 311018): pdxH (Q2P6C7)
- Xylella fastidiosa (strain 9a5c): pdxH (Q9PDP2)
- Xylella fastidiosa (strain Temecula1 / ATCC 700964): pdxH (Q87DU7)
- Yersinia enterocolitica serotype O:8 / biotype 1B (strain NCTC 13174 / 8081): pdxH (A1JNV9)
- Yersinia pestis: pdxH (Q8ZE19)
- Yersinia pestis bv. Antiqua (strain Angola): pdxH (A9QZ96)
- Yersinia pestis bv. Antiqua (strain Antiqua): pdxH (Q1C790)
- Yersinia pestis bv. Antiqua (strain Nepal516): pdxH (Q1CIM4)
- Yersinia pseudotuberculosis serotype I (strain IP32953): pdxH (Q66A48)
- Yersinia pseudotuberculosis serotype O:1b (strain IP 31758): pdxH (A7FHL9)
- Zymomonas mobilis subsp. mobilis (strain ATCC 31821 / ZM4 / CP4): pdxH (Q9RNP3)

This is EC 1.4.3.5, pyridoxal 5'-phosphate synthase.
Other names: PMP oxidase; pyridoxamine 5'-phosphate oxidase; pyridoxamine phosphate oxidase; pyridoxamine-phosphate oxidase; pyridoxine (pyridoxamine) 5'-phosphate oxidase; pyridoxine (pyridoxamine)phosphate oxidase
Class: Oxidoreductases (EC 1.-.-.-) > Acting on the CH-NH2 group of donors (EC 1.4.-.-) > With oxygen as acceptor (EC 1.4.3.-)
Comments:
- In Escherichia coli, the cofactor pyridoxal 5'-phosphate is synthesized de novo by a pathway that involves EC 1.2.1.72, EC 1.1.1.290, EC 2.6.1.52, EC 1.1.1.262, EC 2.6.99.2 and EC 1.4.3.5.
